Organism: Mus musculus
Source: CORUM
Purification: coimmunoprecipitation;  pull down
Reference: PMID 14765121

Subunits (5):
- Wasf2 (WASP family, member 2): Wiskott-Aldrich syndrome protein family member 2 
- Abi1 (abl interactor 1): Abl interactor 1
- Cyfip1 (cytoplasmic FMR1 interacting protein 1): Cytoplasmic FMR1-interacting protein 1 
- Rac1 (Rac family small GTPase 1): Putative uncharacterized protein
- Nckap1 (NCK-associated protein 1): Nck-associated protein 1 

Complex: Wave-2 complex (Rac-activated)
The complex is constitutively assembled in the presence and absence of active Rac in vivo. The authors show that Sra-1 and Nap1 colocalize with Abi-1 and WAVE2 at the interface between the lamellipodial actin meshwork and the membrane. These proteins form stable complexes in vivo that can be immunoprecipitated from resting cells, upon Rac activation by AlF treatment and upon overexpression of constitutively active Rac.
Functions: small GTPase mediated signal transduction; movement of cell or subcellular component; actin cytoskeleton organization; actin cytoskeleton
